N(7)-methylguanine-tRNA biosynthesis in Rhodopseudomonas palustris (strain BisB5)

Class: tRNA modification

Member: tRNA (guanine-N(7)-)-methyltransferase, gene trmB (RPD_0236), UniProt Q13EL3, EC 2.1.1.33
  guanosine(46) in tRNA + S-adenosyl-L-methionine = N(7)-methylguanosine(46) in tRNA + S-adenosyl-L-homocysteine [RHEA:42708]
  Function: Catalyzes the formation of N(7)-methylguanine at position 46 (m7G46) in tRNA.
  Evidence for the pathway: by sequence model
